MNXR147780: lysophospholipase

Reaction: a 1-lysophosphatidylcholine (MNXM1108089) + H2O (WATER) = sn-glycerol 3-phosphocholine (MNXM1369256) + a carboxylate (MNXM739617)
Not balanced or not checked.
Compounds:
- a 1-lysophosphatidylcholine (MNXM1108089; metacycM:2-Acylglycero-Phosphocholines), C9H19NO7P*, charge 0, SMILES [*]C(=O)O[C@H](CO)COP(=O)([O-])OCC[N+](C)(C)C
- H2O (WATER; mnx:WATER), H2O, charge 0, SMILES [H]O[H]
- sn-glycerol 3-phosphocholine (MNXM1369256; chebi:16870), C8H20NO6P, charge 0, SMILES C[N+](C)(C)CCOP(=O)([O-])OC[C@H](O)CO
- a carboxylate (MNXM739617; metacycM:Carboxylates), CO2*, charge -1, SMILES [*]C(=O)[O-]
EC numbers: 3.1.1.5 (lysophospholipase)

The same reaction in each source database:
- MetaCyc RXN-16225: a 1-lysophosphatidylcholine + H2O => a carboxylate + sn-glycero-3-phosphocholine + H+
